Regulon: BioR regulon
Organism: Rhodobacter sphaeroides 2.4.1
Source: RegPrecise 3
Regulator type: Transcription factor
Regulation mode: repressor
Size: 3 genes in 2 operons
Method: comparative genomics reconstruction; positions are relative to the first gene's start codon
Biological process: Biotin biosynthesis
Regulator family: GntR/Others
Regulator locus tag: RSP_1925
Regulog: BioR - Rhodobacterales

Regulated operons:
- bioR. Site: TTATCTATAA at -13 (score 4.8). Genes: bioR (RSP_1925): Biotin metabolism regulatory protein BioR, GntR family.
- bioY-bioB. Sites: TTATCTATAA at -203 (score 4.8); TTATAGATAG at -159 (score 4.4). Genes: bioY (RSP_1924): Core component BioY of biotin ECF transporter; bioB (RSP_1923): Biotin synthase (EC 2.8.1.6).
